Reactions and enzymes of one metabolic pathway
-  (EC 3.5.1): UDP-2,3-diacetamido-2,3-dideoxy-alpha-D-glucuronate + H2O = UDP-3-acetamido-2-amino-2,3-dideoxy-alpha-D-glucuronate + acetate
   note: natural substrates
   ids: MetaCyc RXN-22154
- no enzyme assigned: UDP-3-acetamido-2-amino-2,3-dideoxy-alpha-D-glucuronate + L-serine = UDP-3-acetamido-2-(seryl)amino-2,3-dideoxy-alpha-D-glucuronate + H2O
   note: natural substrates
   ids: MetaCyc RXN-22155
-  (EC 6.3.5): UDP-3-acetamido-2-(seryl)amino-2,3-dideoxy-alpha-D-glucuronate + L-glutamine + ATP + H2O = UDP-3-acetamido-2,3-dideoxy-2-(seryl)amino-alpha-D-glucuronamide + L-glutamate + ADP + phosphate + H+
   note: natural substrates
   ids: MetaCyc RXN-22159
Gene names in square brackets are Swiss-Prot proteins with that EC number.

Pathway: UDP-3-acetamido-2,3-dideoxy-2-(seryl)amino-alpha-D-glucuronamide biosynthesis (MetaCyc pathway; reactions matched in BKMS-react)